Organism: Homo sapiens
Source: CORUM
Cell line: HEK 293 cells
Purification: coimmunoprecipitation; molecular sieving
Reference: PMID 17043309

Subunits (4):
- MAPKAP1 (MAPK associated protein 1): Target of rapamycin complex 2 subunit MAPKAP1
- MLST8 (MTOR associated protein MLST8): Target of rapamycin complex subunit LST8
- MTOR (mechanistic target of rapamycin kinase): Serine/threonine-protein kinase mTOR
- RICTOR (RPTOR independent companion of MTOR complex 2): Rapamycin-insensitive companion of mTOR

Complex: mTORC2 complex (MAPKAP1, MLST8, MTOR, RICTOR)
The authors showed that hSin1, similar to Rictor, is selectively required for the phosphorylation and activation of the TORC2 substrate Akt, but not the TORC1 substrate S6K and that it plays an important role in the regulation of Akt activity and the phosphorylation of Akt substrates in vivo. They mentioned LST8 as a conserved component of the complex but did not show it in the experiments.
Synonyms: mTORC2 complex (MLST8, MTOR, RICTOR, SIN1)
Functions: cell morphogenesis; cell growth; actin cytoskeleton organization; regulation of phosphatidylinositol 3-kinase/protein kinase B signal transduction
